aspartate--prephenate aminotransferase
Rhea reaction RHEA:20445

Enzyme classification: EC 2.6.1.78, aspartate--prephenate aminotransferase
Equation: L-arogenate + oxaloacetate = prephenate + L-aspartate
Left side:
- L-arogenate [L-arogenate(1−)]: CHEBI:58180; formula C10H12NO5, charge -1; SMILES [NH3+][C@@H](CC1(C(=O)[O-])C=CC(O)C=C1)C(=O)[O-]
- oxaloacetate [oxaloacetate(2−)]: CHEBI:16452; formula C4H2O5, charge -2; SMILES O=C([O-])CC(=O)C(=O)[O-]
Right side:
- prephenate [(1s,4s)-prephenate(2−)]: CHEBI:29934; formula C10H8O6, charge -2; SMILES O=C([O-])C(=O)C[C@]1(C(=O)[O-])C=C[C@@H](O)C=C1
- L-aspartate [L-aspartate(1−)]: CHEBI:29991; formula C4H6NO4, charge -1; SMILES [NH3+][C@@H](CC(=O)[O-])C(=O)[O-]
Reaction SMILES (left to right): [NH3+][C@@H](CC1(C(=O)[O-])C=CC(O)C=C1)C(=O)[O-].O=C([O-])CC(=O)C(=O)[O-]>>[H][C@]1(O)C=C[C@@](CC(=O)C(=O)[O-])(C(=O)[O-])C=C1.[NH3+][C@@H](CC(=O)[O-])C(=O)[O-]
Status: approved, chemically balanced.
Gene Ontology function: GO:0033853 L-aspartate:prephenate transaminase activity
Cross-references: MetaCyc PREPHENATE-ASP-TRANSAMINE-RXN; KEGG R01731

Enzymes curated in Swiss-Prot (6 proteins, 6 organisms):
- Arabidopsis thaliana (Mouse-ear cress): PAT, Bifunctional aspartate aminotransferase and glutamate/aspartate-prephenate aminotransferase (Q9SIE1; experimental; PMID:20883697)
- Chlorobaculum tepidum (strain ATCC 49652 / DSM 12025 / NBRC 103806 / TLS) (Chlorobium tepidum): CT0966, Aspartate/prephenate aminotransferase (Q8KDS8; experimental; PMID:25070637)
- Petunia hybrida (Petunia): PPA-AT, Bifunctional aspartate aminotransferase and glutamate/aspartate-prephenate aminotransferase (E9L7A5; physiological direction right-to-left; experimental; PMID:21102469)
- Thermus thermophilus (strain ATCC 27634 / DSM 579 / HB8): aspC, Aspartate/prephenate aminotransferase (Q56232; experimental; PMID:25070637, PMID:30771275)
- Aquifex aeolicus (strain VF5): aspC, Probable aspartate/prephenate aminotransferase (O67781; by similarity)
- Thermus aquaticus: aspC, Probable aspartate/prephenate aminotransferase (O33822; by similarity)

Literature: PMID:20883697, PMID:3196038
